Role of p73 in developmental and tumor angiogenesis
Novel role of p73 as a regulator of developmental angiogenesis: Implication for cancer therapy. Maria C Marin, et al. Mol Cell Oncol. 2016 Jan;3(1):e1019973. PMC4845169, F1

Role of p73 in developmental and tumor angiogenesis. During development, changes in the embryo microenvironment differentially regulate TAp73 and DNp73 isoforms that modulate specific differentiation programs. Thus, the cellular outcome of TA or DN p73 function will be dependent on the cellular context and will be important for cell fate determination, differentiation, vasculogenesis, and angiogenesis. (A) Trp73 is required for cell fate determination and endothelial differentiation from mesodermal precursors and angioblasts. Embryonic stem cells that have differentiated into embryoid bodies (EBs) emulate vascular development. During development, mesodermal progenitors will give rise to the hemangioblast, a multipotent precursor of hematopoietic stem cells (HSC) and endothelial precursors (angioblasts). Physiological hypoxia and proangiogenic cues will induce endothelial differentiation and proliferation of angioblasts. These endothelial cells (ECs) will form a primitive vascular plexus (vasculogenesis). (B) In the absence of p73, formation of the plexus is impaired resulting in reduced vascular endothelial growth factor (VEGF) and transforming growth factor β (TGF-β) signaling. ECs that differentiate within the EBs form primitive vascular structures. In these cells DNp73 is the predominant isoform and regulates migration, EC-barrier establishment, and vascular plexus formation. (C) DNp73 is required for angiogenic sprouting, at least in part by regulating the TGF-β signaling pathway. In response to local hypoxia and proangiogenic cues (VEGF), the vascular plexus undergoes vascular remodeling by sprouting angiogenesis. Lack of p73 impairs vascular plexus maturation. (D) Trp73 function is required for tumor vascularization. TAp73 deficiency might affect vessel stabilization, whereas DNp73 overexpression in tumor cells enhances their angiogenic potential.
